ARHGEF19: pathway-derived functional interactions
Reactome functional interaction network. Organism: Homo sapiens.

- ARHGEF19 acts on [catalysis] RAC1, RHOA, RHOB, RHOC.